A KEGG ortholog group

Pathways
GnRH secretion (map04929)

Diseases
Early infantile epileptic encephalopathy (H00606)
Generalized epilepsy with febrile seizures plus (H02564)

Functional classification
KEGG Orthology (KO) > Brite Hierarchies > Protein families: signaling and cellular processes > Ion channels
Ion channels > Voltage-gated cation channels > Cyclic nucleotide-gated channel (HCN)

The ortholog described above: hyperpolarization activated cyclic nucleotide-gated potassium channel 1
KEGG ortholog K04954
Symbol: HCN1

Genes in model organisms
Homo sapiens (human): HCN1
Mus musculus (house mouse): Hcn1
Rattus norvegicus (rat): Hcn1
Danio rerio (zebrafish): hcn1

Cross-references
GO: 0005249
TC: 1.A.1.5.2 1.A.1.5.32

References
Santoro B et al. Identification of a gene encoding a hyperpolarization-activated pacemaker channel of brain. Cell 93:717-29 (1998) PMID:9630217
